OptFlux repository model iCyp752: Porphyrin and chlorophyll metabolism
Organism: an organism that the file does not name
54 reactions and 49 genes.
The model file names no subsystems; reactions are grouped by the subsystem or pathway that their identifiers have in BiGG, VMH, KEGG or MetaCyc, so a group may be only a fragment of its pathway.

- 2 5-Aminolevulinate => 2 H2O + H+ + Porphobilinogen in the cytosol. 5-Aminolevulinate hydro-lyase(adding 5-aminolevulinate and (EC 4.2.1.24), encoded by PCC8801_1560 or PCC8801_0777.
- H2O + 4 Porphobilinogen => 4 NH3 + Hydroxymethylbilane in the cytosol. Porphobilinogen ammonia-lyase (polymerizing) (EC 2.5.1.61), encoded by PCC8801_2007.
- Hydroxymethylbilane => H2O + UroporphyrinogenIII in the cytosol. Hydroxymethylbilane hydro-lyase(cyclizing) (EC 4.2.1.75), encoded by PCC8801_1028.
- 2 S-Adenosyl-L-methionine + UroporphyrinogenIII => 2 H+ + 2 S-Adenosyl-homocysteine + Precorrin 2 in the cytosol. S-Adenosyl-L-methionine:uroporphyrin-III C-methyltransferase (EC 2.1.1.107), encoded by PCC8801_2286 or PCC8801_1028.
- S-Adenosyl-L-methionine + Precorrin 3A <=> H+ + S-Adenosyl-homocysteine + Cobalt-precorrin 4 in the cytosol. precorrin-3B C17-methyltransferase (EC 2.1.1.131), encoded by PCC8801_3628.
- S-Adenosyl-L-methionine + Cobalt-precorrin 4 <=> S-Adenosyl-homocysteine + Cobalt-precorrin 5 in the cytosol. cobalt-precorrin-4 methyltransferase (EC 2.1.1.133), encoded by PCC8801_4243.
- NAD + Precorrin 2 <=> NADH + H+ + Sirohydrochlorin in the cytosol. S-Adenosyl-L-methionine:uroporphyrin-III C-methyltransferase (EC 2.1.1.107), encoded by PCC8801_2286 or PCC8801_1028.
- 2 H+ + Sirohydrochlorin + Co2+ <=> Precorrin 2 in the cytosol. sirohydrochlorin cobalt-lyase (EC 4.99.1.3), encoded by PCC8801_3840.
- S-Adenosyl-L-methionine + Precorrin 2 => H+ + S-Adenosyl-homocysteine + Precorrin 3A in the cytosol. S-adenosyl-L-methionine:cobalt-factor-II C20-methyltransferase (EC 2.1.1.130), encoded by PCC8801_3100.
- 4 H+ + UroporphyrinogenIII => 4 CO2 + CoproporphyrinogenIII in the cytosol. Uroporphyrinogen-III carboxy-lyase (EC 4.1.1.37), encoded by PCC8801_2998.
- 2 H+ + O2 + CoproporphyrinogenIII => 2 H2O + 2 CO2 + ProtoporphyrinogenIX in the cytosol. Coproporphyrinogen:oxygen oxidoreductase(decarboxylating) (EC 1.3.3.3), encoded by PCC8801_1148.
- Fe2+ + Protoporphyrin => 2 H+ + Heme in the cytosol. Protoporphyrin ferro-lyase (EC 4.99.1.1), encoded by PCC8801_0320 or PCC8801_1734.
- H2O + Heme + Farnesyldiphosphate <=> PPi + hemeO in the cytosol. protoheme IX farnesyltransferase (EC 2.5.1.-), encoded by PCC8801_0255.
- Hemoglobin <=> Heme + Globin in the cytosol. rxn06456, no gene assigned.
- 5-Aminolevulinate <=> L-Glutamate1-semialdehyde in the cytosol. (S)-4-Amino-5-oxopentanoate 4,5-aminomutase (EC 5.4.3.8), encoded by PCC8801_2361.
- H2O + ATP + Protoporphyrin + Mg => 2 H+ + ADP + Phosphate + Mg-protoporphyrin IX in the cytosol. Mg-protoporphyrin IX magnesium-lyase (EC 6.6.1.1), encoded by PCC8801_0454.
- S-Adenosyl-L-methionine + Mg-protoporphyrin IX => S-Adenosyl-homocysteine + Mg-Protoporphyrin IX 13-monomethyl ester in the cytosol. S-adenosyl-L-methionine:magnesium-protoporphyrin-IX (EC 2.1.1.11), encoded by PCC8801_4371.
- H+ + NADPH + O2 + Mg-Protoporphyrin IX 13-monomethyl ester => H2O + NADP + 13(1)-Hydroxy-Mg-protoporphyrin IX 13-monomethyl ester in the cytosol. magnesium-protoporphyrin-IX 13-monomethyl ester,NADPH:oxygen (EC 1.14.13.81), encoded by (PCC8801_2261) or (PCC8801_3705).
- H+ + NADPH + O2 + 13(1)-Hydroxy-Mg-protoporphyrin IX 13-monomethyl ester => 2 H2O + NADP + 13(1)-Oxo-Mg-protoporphyrin IX 13-monomethyl ester in the cytosol. magnesium-protoporphyrin-IX 13-monomethyl ester,NADPH:oxygen (EC 1.14.13.81), encoded by (PCC8801_2261) or (PCC8801_3705).
- H+ + NADPH + O2 + 13(1)-Oxo-Mg-protoporphyrin IX 13-monomethyl ester => 2 H2O + NADP + Divinylprotochlorophyllide in the cytosol. magnesium-protoporphyrin-IX 13-monomethyl ester,NADPH:oxygen (EC 1.14.13.81), encoded by (PCC8801_2261) or (PCC8801_3705).
- H+ + NADPH + Divinylprotochlorophyllide => NADP + Protochlorophyllide in the cytosol. chlorophyllide-a:NADP+ oxidoreductase (EC 1.3.1.75), no gene assigned.
- H+ + NADPH + Protochlorophyllide => NADP + Chlorophyllide in the cytosol. protochlorophyllide reductase (EC 1.3.1.33), encoded by PCC8801_3722.
- H+ + Chlorophyllide + Phytyl diphosphate <=> PPi + Chlorophyll a in the cytosol. chlorophyllide-a:phytyl-diphosphate phytyltransferase (EC 2.5.1.62), encoded by PCC8801_1866.
- 3 H2O + 2 ATP + Protochlorophyllide <=> H+ + 2 ADP + 2 Phosphate + 0.5 O2 + Chlorophyllide in the cytosol. protochlorophyllide reductase (EC 1.18.-.-), encoded by PCC8801_2892 and PCC8801_0789 and PCC8801_0791.
- H+ + NADPH + Precorrin 6A => NADP + Precorrin 6B in the cytosol. precorrin-6Y:NADP+ oxidoreductase (EC 1.3.1.54), encoded by PCC8801_4032.
- 2 S-Adenosyl-L-methionine + Precorrin 6B => 2 H+ + CO2 + 2 S-Adenosyl-homocysteine + Precorrin 8 in the cytosol. S-Adenosyl-L-methionine:1-precorrin-6Y C5,15-methyltransferase (EC 2.1.1.132), encoded by PCC8801_1478.
- H+ + Precorrin 8 => Hydrogenobyrinate in the cytosol. Precorrin 8X 11,12-methylmutase (EC 5.4.1.2), encoded by PCC8801_1312 or PCC8801_1477.
- 2 H2O + 2 ATP + 2 L-Glutamine + Hydrogenobyrinate => 2 L-Glutamate + 2 H+ + 2 ADP + 2 Phosphate + Hydrogenobyrinate diamide in the cytosol. hydrogenobyrinic acid a,c-diamide synthase (EC 6.3.5.9), encoded by PCC8801_0431.
- L-Glutamate + ATP + tRNA-Glu => PPi + AMP + L-Glutamyl-tRNA-Glu in the cytosol. L-Glutamate:tRNA(Glu) ligase (AMP-forming) (EC 6.1.1.17), encoded by PCC8801_2309.
- H+ + NADPH + L-Glutamyl-tRNA-Glu => NADP + tRNA-Glu + L-Glutamate1-semialdehyde in the cytosol. L-glutamate-semialdehyde: NADP+ (EC 1.2.1.70), encoded by PCC8801_3645.
- 2 H2O + 2 ATP + 2 L-Glutamine + Cobyrinate <=> 2 L-Glutamate + 2 H+ + 2 ADP + 2 Phosphate + Cob(II)yrinate diamide in the cytosol. Cobyrinic acid A,C-diamide synthase (EC 6.3.1.-), encoded by PCC8801_0431.
- H2O + ATP + Co2+ + Hydrogenobyrinate diamide => 3 H+ + ADP + Phosphate + Cob(II)yrinate diamide in the cytosol. hydrogenobyrinic-acid-a,c-diamide:cobalt cobalt-ligase (ADP-forming) (EC 6.6.1.2), encoded by PCC8801_3301.
- S-Adenosyl-L-methionine + Precorrin 3B => 2 H+ + S-Adenosyl-homocysteine + Precorrin 4 in the cytosol. S-Adenosyl-L-methionine:precorrin-3B C17-methyltransferase (EC 2.1.1.131), encoded by PCC8801_3628.
- S-Adenosyl-L-methionine + Precorrin 4 => H+ + S-Adenosyl-homocysteine + Precorrin 5 in the cytosol. S-adenosyl-L-methionine:precorrin-4 C11 methyltransferase (EC 2.1.1.133), encoded by PCC8801_4243.
- ATP + Cob(I)yrinate diamide => H+ + Triphosphate + Adenosyl cobyrinate diamide in the cytosol. ATP:cob(I)yrinic acid-a,c-diamide Cobeta-adenosyltransferase (EC 2.5.1.17), encoded by PCC8801_2534.
- 4 H2O + 4 ATP + 4 L-Glutamine + Adenosyl cobyrinate diamide => 4 L-Glutamate + 4 H+ + 4 ADP + 4 Phosphate + Adenosylcobyric acid in the cytosol. adenosylcobyric acid synthase (glutamine-hydrolysing) (EC 6.3.5.10), encoded by PCC8801_1628.
- Adenosylcobyric acid + 1-Aminopropan-2-ol => H2O + Adenosyl cobinamide in the cytosol. adenosylcobinamide amidohydrolase (EC 3.5.1.90), encoded by PCC8801_3805.
- ATP + Adenosyl cobinamide => H+ + ADP + Adenosyl cobinamide phosphate in the cytosol. Adenosyl cobinamide kinase (EC 2.7.1.156), encoded by PCC8801_1547.
- H+ + GTP + Adenosyl cobinamide phosphate => PPi + Adenosylcobinamide-GDP in the cytosol. Adenosyl cobinamide phosphate guanyltransferase (EC 2.7.7.62), encoded by PCC8801_1547.
- Adenosylcobinamide-GDP + alpha-Ribazole => GMP + Calomide in the cytosol. Adenosylcobalamin 5'-phosphate synthase (EC 2.7.8.26), encoded by PCC8801_1169.
- ATP + Adenosylcobyric acid + (R)-1-Aminopropan-2-yl phosphate => 2 H+ + ADP + Phosphate + Adenosyl cobinamide phosphate in the cytosol. adenosylcobyric acid:(R)-1-aminopropan-2-yl phosphate ligase (EC 6.3.1.10), encoded by PCC8801_3805.
- ATP + Adenosylcobyric acid + 1-Aminopropan-2-ol => H+ + ADP + Phosphate + Adenosyl cobinamide in the cytosol. adenosylcobyric acid:(R)-1-aminopropan-2-ol ligase (ADP-forming) (EC 6.3.1.10), encoded by PCC8801_3805.
- H+ + NADPH + Cobalt-precorrin 6 <=> NADP + Cobalt-precorrin 6B in the cytosol. precorrin-6A reductase (EC 1.3.1.54), encoded by PCC8801_4032.
- Cobalt-precorrin 8 <=> Cobyrinate in the cytosol. precorrin-8X methylmutase (EC 5.4.1.2), encoded by PCC8801_1312 or PCC8801_1477.
- FADH2 + 3 O2 + Hemoglobin => 3 H2O + FAD + fe3 + CO + Biliverdin + Globin in the cytosol. Hemoglobin:oxygen oxidoreductase (alpha-methylene-oxydizing, (EC 1.14.99.3), encoded by PCC8801_0101 or PCC8801_1380.
- 4 H+ + 2 Reduced ferredoxin + Biliverdin <=> 2 Oxidized ferredoxin + (3Z)-Phycocyanobilin in the cytosol. (3Z)-phycocyanobilin:ferredoxin oxidoreductase (EC 1.3.7.5), encoded by PCC8801_1724.
- 2 H+ + Biliverdin + Reducedferredoxin <=> 15,16-Dihydrobiliverdin + Oxidizedferredoxin in the cytosol. 15,16-dihydrobiliverdin:ferredoxin oxidoreductase (EC 1.3.7.2), encoded by PCC8801_4517.
- 2 H+ + Reducedferredoxin + 15,16-Dihydrobiliverdin <=> Oxidizedferredoxin + (3Z)-Phycoerythrobilin in the cytosol. (3Z)-phycoerythrobilin:ferredoxin oxidoreductase (EC 1.3.7.3), encoded by PCC8801_4518.
- H+ + NADPH + Biliverdin => NADP + Bilirubin in the cytosol. Bilirubin:NADP+ oxidoreductase (EC 1.3.1.24), encoded by PCC8801_1204.
- NADH + H+ + Biliverdin => NAD + Bilirubin in the cytosol. Bilirubin:NAD+ oxidoreductase (EC 1.3.1.24), encoded by PCC8801_1204.
- 4 H+ + O2 + 4 Fe2+ <=> 2 H2O + 4 fe3 in the cytosol. Fe(II):oxygen oxidoreductase (EC 1.16.3.1), encoded by PCC8801_2450 or PCC8801_4066.
- H+ + L-Threonine phosphate => CO2 + (R)-1-Aminopropan-2-yl phosphate in the cytosol. L-threonine-O-3-phosphate carboxy-lyase (EC 4.1.1.81), encoded by PCC8801_2936.
- Nicotinate ribonucleotide + Dimethylbenzimidazole <=> H+ + Niacin + alpha-Ribazole 5'-phosphate in the cytosol. Nicotinate-nucleotide:dimethylbenzimidazole (EC 2.4.2.21), encoded by PCC8801_3324.
- H2O + alpha-Ribazole 5'-phosphate => H+ + Phosphate + alpha-Ribazole in the cytosol. alpha-ribazole 5-phosphate phosphatase (EC 3.1.3.73), encoded by PCC8801_2789 or PCC8801_2790.